Automatic matches of the figure's words to Homo sapiens gene names (unchecked): S1PR2, EGR1, ICAM1
Automatic matches of the figure's words to Mus musculus gene names (unchecked): S1pr2, ba, Egr1

Caption: Bile acid signaling in murine hepatocytes. Cultured hepatocytes exposed to conjugated bile acids such as taurocholic acid active a signaling pathway that results in dramatic increases in expression of pro-inflammatory mediators. TCA – taurocholic acid, S1PR2 – sphingosine 1 phosphate receptor 2, GPBAR-1 – G-protein bile acid coupled receptor-1, BA – bile acid, NTCP – sodium taurocholate co-transporting polypeptide, pMAPK – phosphorylated mitogen activated protein kinase, pp38 – phosphorylated protein-38, pERK – phosphorylated extracellular signal regulated kinase, Egr1 – early growth response factor 1, MIP-2 – macrophage inflammatory protein 2, mKC – mouse keratinocyte factor, ICAM-1 – intercellular adhesion molecule-1, OATP – organic anion transporting polypeptide, TGR5/GPBAR-1 – G-protein coupled bile acid receptor
Paper: Therapeutic Targets for Cholestatic Liver Injury. Benjamin L. Woolbright, et al. Expert Opin Ther Targets. ;20(4):463-475. PMC4890577, F1
Pathway figure: Bile acid signaling in murine hepatocytes
